MNXR186512: reaction in the MetaNetX namespace

Reaction: (31R)-8-ethyl-71,71-dihydroxy-12-methylbacteriochlorophyllide c (MNXM1100564) = (31R)-8-ethyl-12-methylbacteriochlorophyllide e (MNXM1100925) + H2O (WATER)
Not balanced or not checked.
Compounds:
- (31R)-8-ethyl-71,71-dihydroxy-12-methylbacteriochlorophyllide c (MNXM1100564; seedM:cpd32887)
- (31R)-8-ethyl-12-methylbacteriochlorophyllide e (MNXM1100925; seedM:cpd35749)
- H2O (WATER; mnx:WATER), H2O, charge 0, SMILES [H]O[H]

The same reaction in each source database:
- ModelSEED rxn45800: (31R)-8-ethyl-71,71-dihydroxy-12-methylbacteriochlorophyllide c = H2O + (31R)-8-ethyl-12-methylbacteriochlorophyllide e
